RHEA:46708: 2-hydroxybenzoyl-5'-AMP + holo-[ACP] = salicyl-[ACP] + AMP + H(+)

Left side:
- 2-hydroxybenzoyl-5'-AMP [2-hydroxybenzoyl-AMP(1−)]: CHEBI:86458; formula C17H17N5O9P, charge -1; SMILES Nc1ncnc2c1ncn2[C@@H]1O[C@H](COP(=O)([O-])OC(=O)c2ccccc2O)[C@@H](O)[C@H]1O
- holo-[ACP]: GENERIC:9685; reactive part O-(pantetheine-4'-phosphoryl)-L-serine residue (CHEBI:64479)
Right side:
- salicyl-[ACP]: GENERIC:19022; reactive part O-(S-salicylpantetheine-4'-phosphoryl)-L-serine residue (CHEBI:86464)
- AMP [adenosine 5'-monophosphate(2−)]: CHEBI:456215; formula C10H12N5O7P, charge -2; SMILES Nc1ncnc2c1ncn2[C@@H]1O[C@H](COP(=O)([O-])[O-])[C@@H](O)[C@H]1O
- H(+) [hydron]: CHEBI:15378; formula H, charge 1; SMILES [H+]
Reaction SMILES (left to right): NC1=NC=NC2=C1/N=C\N2[C@@H]1O[C@H](COP(=O)([O-])OC(=O)C2=C(O)C=CC=C2)[C@@H](O)[C@H]1O.*N[C@@H](COP(=O)([O-])OCC(C)(C)[C@@H](O)C(=O)NCCC(=O)NCCS)C(*)=O>>*N[C@@H](COP(=O)([O-])OCC(C)(C)[C@@H](O)C(=O)NCCC(=O)NCCSC(=O)C1=C(O)C=CC=C1)C(*)=O.NC1=NC=NC2=C1N=CN2[C@@H]1O[C@H](COP(=O)([O-])[O-])[C@@H](O)[C@H]1O.[H+]
Status: approved, chemically balanced.
Cross-references: MetaCyc RXN-19440; MetaCyc RXN-19443; MetaCyc RXN-19446; KEGG R12804
Comment: RHEA:46708 part of RHEA:61648

Enzymes curated in Swiss-Prot (1 proteins, 1 organisms):
- Mycobacterium tuberculosis (strain ATCC 25618 / H37Rv): mbtA, Salicyl-AMP ligase / salicyl-S-ArCP synthetase (P71716; experimental; PMID:9831524)

Literature: PMID:9831524, PMID:18710233, PMID:10555976
